Text mining of the figure suggests these Homo sapiens genes: MAPK9, MAPK8, DDIT3, APAF1, MAPK10

Caption: Pathways of protein misfolding that lead to cell death. Nascent unfolded polypeptides enter the endoplasmic reticulum (ER) and interact with chaperones and catalysts of protein folding to mature into compact, thermodynamically favourable structures. Failure of this process results in persistence of misfolded polypeptide–chaperone complexes or extraction of soluble, misfolded protein from the ER and through ER-associated protein degradation (ERAD). The formation of insoluble protein aggregates requires clearance by autophagy. ER stress stimuli impair polypeptide folding and induce adaptive increases in chaperones and catalysts within the ER lumen through unfolded protein response (UPR) sensor activation. Chronic or overwhelming stimuli elicit a number of apoptotic signals including oxidative stress, cJun-N-terminal kinase (JNK) activation, CHOP expression, cleavage of caspase 12 and activation of the intrinsic mitochondrial-dependent cell death pathway. Physiological stimuli that can activate the UPR in the β-cell include expression of misfolded proinsulin or islet amyloid polypeptide (IAPP), oxidative stress [reactive oxygen species (ROS)] and increases in the extracellular concentrations of glucose, fatty acids or cytokines.
Paper: The unfolded protein response is required to maintain the integrity of the endoplasmic reticulum, prevent oxidative stress and preserve differentiation in β-cells. R J Kaufman, et al. Diabetes Obes Metab. 2010 Oct;12(Suppl. 2):99-107. PMC3127455, F1
Pathway figure: Pathways of protein misfolding that lead to cell death
